Organism: Homo sapiens
Source: miRTarBase
Content: experimentally tested microRNA to target interactions; genes are those of the organism named

Repressed targets with strong evidence (2):
- BECN1 (beclin 1): Luciferase reporter assay, qRT-PCR, Western blotting; PMID 33732328
- HIPK2 (homeodomain interacting protein kinase 2): Luciferase reporter assay, qRT-PCR, Western blotting (site CAUACCUAAUUAUUUCAGGUCAU); PMID 33732328

Weak evidence from HITS-CLIP, PMID 19536157 (7):
- CD200R1 (CD200 receptor 1)
- ING5 (inhibitor of growth family member 5)
- MON1B (MON1 vesicular trafficking associated B)
- PTGS1 (prostaglandin-endoperoxide synthase 1)
- SLC2A8 (solute carrier family 2 member 8)
- SOWAHA (sosondowah ankyrin repeat domain family member A)
- STK35 (serine/threonine kinase 35)

Weak evidence from HITS-CLIP, PMID 22927820 (1):
- SYT15 (synaptotagmin 15)

Weak evidence from HITS-CLIP, PMID 23313552 (5):
HBS1L, ITGA3, MLLT1, SRCAP, ZFP91

Weak evidence from HITS-CLIP, PMID 23824327 (5):
GPRIN3, SRCIN1, ATIC, MRM3, CD40LG

Weak evidence from HITS-CLIP, PMID 24906430 (1):
KCNQ5

Weak evidence from HITS-CLIP, PMID 28735896 (1):
ADCY5

Weak evidence from PAR-CLIP, PMID 20371350 (10):
ARPC3, CLDND1, DENND4B, GPR173, HES6, LRRC3C, RTN3, SESN3, SLC27A1, TRIM67

Weak evidence from PAR-CLIP, PMID 22012620 (6):
EDA2R, IER5, PODXL, RPRD2, VSTM5, ZBTB49

Weak evidence from PAR-CLIP, PMID 22100165 (4):
- RAB6B (RAB6B, member RAS oncogene family)
- DUSP4 (dual specificity phosphatase 4)
- OCA2 (OCA2 melanosomal transmembrane protein)
- ZNF491 (zinc finger protein 491)

Weak evidence from PAR-CLIP, PMID 22291592 (3):
CSNK1G2, TAGLN, DYRK1B

Weak evidence from PAR-CLIP, PMID 23446348 (10):
- STMN1 (stathmin 1)
- UBL4A (ubiquitin like 4A)
- ARL5B (ARF like GTPase 5B)
- NRF1 (nuclear respiratory factor 1)
- CPM (carboxypeptidase M)
- TUBB2A (tubulin beta 2A class IIa)
- WBP2 (WW domain binding protein 2)
- PARVG (parvin gamma)
- TMEM167A (transmembrane protein 167A)
- POLR2F (RNA polymerase II, I and III subunit F)

Weak evidence from PAR-CLIP, PMID 23592263 (137):
PHF12, TET3, AQP2, FKBP5, BCL9L, GATAD2A, SAMD10, TMEM254, DNLZ, ATP2A3, CTDSP2, TRAF6, ENTPD7, PEDS1, TTF2, EMP1, KCTD2, PDE4A, YAE1, C10orf55, MTSS2, NFIC, SHISA6, FN3K, RNF157,
CCL22, PPFIA3, GATAD2B, HOXB5, CHRDL1, GPR107, NOVA2, CNBP, KCNA5, TNRC6B, UPK3BL1, MAZ, F2RL3, PCSK9, HAP1, SMG1, TTLL9, GP5, PTMA, HLA-A, UBFD1, NCOR2, KLHL25, PARP11, HDLBP,
ZNF70, POLR2J3, KIAA0513, AKAP11, MAT1A, PSME3, ZBTB7B, NOL10, PEDS1-UBE2V1, ARHGAP31, TSPYL4, SNU13, ACTR3B, ZNF740, PNPLA6, KHSRP, GCDH, CLSTN1, LRP10, WEE1, REG4, MGAT5B, GLYR1, CD3E, NAV2,
WAC, SLC29A1, ZNF619, FBXO44, PLEKHG2, NFIX, TBC1D25, NLGN2, AIP, CNOT6L, ZNF134, TMEM63A, CDK14, TNPO2, DLX2, ADD2, IGFBP4, BTF3L4, VPS37C, ZNF460, ATG13, PPARA, CCND2, UBE2V1, SLC7A5,
PKM, PRR12, MATCAP1, UBE2S, SORCS2, RAB7A, SUMO1, HAND2, HOXC4, PSMF1, TP53, MAVS, NFAT5, CANX, HHIP, MKNK2, DPF1, GATA6, ATXN7L3B, C20orf96, EPHB2, AGO2, FBXO40, RARA, EPB41L1,
BCL2L1, MYH14, ASTN2, CASKIN1, CARM1, ATP6V1F, ZNF467, STARD3, SCD, NACC2, ZNF710, TJP3

Weak evidence from PAR-CLIP, PMID 24398324 (3):
- LONRF3 (LON peptidase N-terminal domain and ring finger 3)
- PLCG2 (phospholipase C gamma 2)
- GIGYF1 (GRB10 interacting GYF protein 1)

Weak evidence from PAR-CLIP, PMID 26701625 (74):
- ADGRF2P (adhesion G protein-coupled receptor F2, pseudogene)
- ADGRL1 (adhesion G protein-coupled receptor L1)
- ANKRD52 (ankyrin repeat domain 52)
- AP2M1 (adaptor related protein complex 2 subunit mu 1)
- ARHGAP39 (Rho GTPase activating protein 39)
- BICDL1 (BICD family like cargo adaptor 1)
- CAMTA2 (calmodulin binding transcription activator 2)
- CAPN1 (calpain 1)
- CASTOR2 (cytosolic arginine sensor for mTORC1 subunit 2)
- CBX2 (chromobox 2)
- COL1A1 (collagen type I alpha 1 chain)
- DCXR (dicarbonyl and L-xylulose reductase)
- DMTN (dematin actin binding protein)
- DOT1L (DOT1 like histone lysine methyltransferase)
- E2F4 (E2F transcription factor 4)
- ELFN2 (extracellular leucine rich repeat and fibronectin type III domain containing 2)
- FGFR1 (fibroblast growth factor receptor 1)
- GABRQ (gamma-aminobutyric acid type A receptor subunit theta)
- GET3 (guided entry of tail-anchored proteins factor 3, ATPase)
- GTF3C1 (general transcription factor IIIC subunit 1)
- H1-0 (H1.0 linker histone)
- HIGD2A (HIG1 hypoxia inducible domain family member 2A)
- HLA-C (major histocompatibility complex, class I, C)
- HPCAL1 (hippocalcin like 1)
- INTS3 (integrator complex subunit 3)
- IP6K1 (inositol hexakisphosphate kinase 1)
- KRT80 (keratin 80)
- MICOS10-NBL1 (MICOS10-NBL1 readthrough)
- MLEC (malectin)
- MLF2 (myeloid leukemia factor 2)
- NBL1 (NBL1, DAN family BMP antagonist)
- NCLN (nicalin)
- NFE2L1 (NFE2 like bZIP transcription factor 1)
- NHERF1 (NHERF family PDZ scaffold protein 1)
- NKD1 (NKD inhibitor of Wnt signaling pathway 1)
- NPTXR (neuronal pentraxin receptor)
- NR1H2 (nuclear receptor subfamily 1 group H member 2)
- NTSR1 (neurotensin receptor 1)
- PEX26 (peroxisomal biogenesis factor 26)
- PGAP4 (post-GPI attachment to proteins GalNAc transferase 4)
- PLXNA1 (plexin A1)
- PNPLA2 (patatin like domain 2, triacylglycerol lipase)
- PPP1R13L (protein phosphatase 1 regulatory subunit 13 like)
- PPP1R9B (protein phosphatase 1 regulatory subunit 9B)
- PPP2R2A (protein phosphatase 2 regulatory subunit Balpha)
- PTMS (parathymosin)
- RAB1B (RAB1B, member RAS oncogene family)
- REPIN1 (replication initiator 1)
- RNF187 (ring finger protein 187)
- RNF40 (ring finger protein 40)
- S100A16 (S100 calcium binding protein A16)
- SACK1H (scaffolding CK1 anchoring protein H)
- SEC16A (SEC16 homolog A, endoplasmic reticulum export factor)
- SENP2 (SUMO specific peptidase 2)
- SFN (stratifin)
- SFT2D2 (SFT2 domain containing 2)
- SH3BP1 (SH3 domain binding protein 1)
- SNX11 (sorting nexin 11)
- SOWAHC (sosondowah ankyrin repeat domain family member C)
- SPATA2 (spermatogenesis associated 2)
- SPEF1 (sperm flagellar and cilia associated 1)
- SPRY4 (sprouty RTK signaling antagonist 4)
- SSU72 (SSU72 homolog, RNA polymerase II CTD phosphatase)
- STX1A (syntaxin 1A)
- TGFBR3L (transforming growth factor beta receptor 3 like)
- TK1 (thymidine kinase 1)
- TMEM51 (transmembrane protein 51)
- TRAPPC10 (trafficking protein particle complex subunit 10)
- TRIR (telomerase RNA component interacting RNase)
- TUBB (tubulin beta class I)
- UBE2D3 (ubiquitin conjugating enzyme E2 D3)
- UBR4 (ubiquitin protein ligase E3 component n-recognin 4)
- UNC93B1 (unc-93B1 regulator of TLR signaling)
- ZMIZ1 (zinc finger MIZ-type containing 1)

Weak evidence from PAR-CLIP, PMID 27292025 (7):
- BMP8A (bone morphogenetic protein 8a)
- ERGIC1 (endoplasmic reticulum-golgi intermediate compartment 1)
- MORC4 (MORC family CW-type zinc finger 4)
- PHB2 (prohibitin 2)
- PPIA (peptidylprolyl isomerase A)
- SERPINA1 (serpin family A member 1)
- TMEM184B (transmembrane protein 184B)

microRNA: hsa-miR-1249-5p
